Pathway: L-isoleucine biosynthesis
Organism: Archaeoglobus fulgidus (strain ATCC 49558 / DSM 4304 / JCM 9628 / NBRC 100126 / VC-16)

Class: Amino-acid biosynthesis

Sub-pathway: 2-oxobutanoate from pyruvate
Step 1 of 3: Putative (R)-citramalate synthase CimA, gene cimA (AF_0957), UniProt O29305, EC 2.3.3.21
  pyruvate + acetyl-CoA + H2O = (3R)-citramalate + CoA + H(+) [RHEA:19045]
  Function: Catalyzes the condensation of pyruvate and acetyl-coenzyme A to form (R)-citramalate.

Sub-pathway: L-isoleucine from 2-oxobutanoate
Step 1 of 4: Probable acetolactate synthase small subunit, gene ilvH (AF_1719), UniProt O28555, EC 2.2.1.6
  2 pyruvate + H(+) = (2S)-2-acetolactate + CO2 [RHEA:25249]
Step 2 of 4: Ketol-acid reductoisomerase (NAD(P)(+)), gene ilvC (AF_1985), UniProt O28294, EC 1.1.1.383
  (2R)-2,3-dihydroxy-3-methylbutanoate + NAD(+) = (2S)-2-acetolactate + NADH + H(+) [RHEA:30627] PMID:25172159
  (2R)-2,3-dihydroxy-3-methylbutanoate + NADP(+) = (2S)-2-acetolactate + NADPH + H(+) [RHEA:22068] PMID:25172159
  Cofactors: Mg(2+)
  Evidence for the pathway: by sequence model
Step 3 of 4: Dihydroxy-acid dehydratase, gene ilvD (AF_1014), UniProt O29248, EC 4.2.1.9
  (2R)-2,3-dihydroxy-3-methylbutanoate => 3-methyl-2-oxobutanoate + H2O [RHEA:24809]
  (2R,3R)-2,3-dihydroxy-3-methylpentanoate => (S)-3-methyl-2-oxopentanoate + H2O [RHEA:27694]
  Cofactors: [2Fe-2S] cluster, Mg(2+)
  Function: Functions in the biosynthesis of branched-chain amino acids. Catalyzes the dehydration of (2R,3R)-2,3-dihydroxy-3-methylpentanoate (2,3-dihydroxy-3-methylvalerate) into 2-oxo-3-methylpentanoate (2-oxo-3-methylvalerate) and of (2R)-2,3-dihydroxy-3-methylbutanoate (2,3-dihydroxyisovalerate) into 2-oxo-3-methylbutanoate (2-oxoisovalerate), the penultimate precursor to L-isoleucine and L-valine, respectively.
  Evidence for the pathway: by sequence model
Step 4 of 4: Putative branched-chain-amino-acid aminotransferase, gene ilvE (AF_0933), UniProt O29329, EC 2.6.1.42
  L-leucine + 2-oxoglutarate = 4-methyl-2-oxopentanoate + L-glutamate [RHEA:18321]
  L-isoleucine + 2-oxoglutarate = (S)-3-methyl-2-oxopentanoate + L-glutamate [RHEA:24801]
  L-valine + 2-oxoglutarate = 3-methyl-2-oxobutanoate + L-glutamate [RHEA:24813]
  Cofactors: pyridoxal 5'-phosphate
  Function: Acts on leucine, isoleucine and valine.
